Organism: Homo sapiens

Steps (the source gives no order):

(1) Binding
Participants: SOCS7, STAT5A
References, PMID: 15677474

(2) Binding
Participants: SOCS7, STAT5B
References, PMID: 15677474

(3) Binding
Participants: PTPN11, LEPR
References, PMID: 9600917, 10449753

(4) Binding
Participants: STAT1, STAT3
References, PMID: 11064148, 8710878

(5) Binding
Participants: STAT3
References, PMID: 11064148, 8710878

(6) Binding
Participants: SOCS3, JAK2
References, PMID: 10514492

(7) Binding
Participants: IRS1, PDE3A
References, PMID: 15886225

(8) Binding
Participants: GRB2, PTPN11
References, PMID: 15882975

(9) Binding
Participants: IRS1, LEPR
References, PMID: 15715521

(10) Binding
Participants: RELA, EP300
References, PMID: 17617622

(11) Binding
Participants: MMP14, CD44
References, PMID: 21385940

(12) Binding
Participants: CRP, LEP
References, PMID: 16582918

(13) Binding
Participants: ESR1, JAK2
References, PMID: 19876927

(14) Binding
Participants: LEPR
References, PMID: 20347812

(15) Binding
Participants: IRS2, LEPR
References, PMID: 15715521

(16) Binding
Participants: LEPR, JAK2
References, PMID: 11585385, 9092791, 12657512, 12706299

(17) Binding
Participants: STAT3, LEPR
References, PMID: 11445068, 10449753

(18) Binding
Participants: ESR1, STAT3
References, PMID: 21173433, 19876927

(19) Binding
Participants: LEPR, FYN
References, PMID: 19888448

(20) Binding
Participants: FYN, IRS1
References, PMID: 19888448

(21) Binding
Participants: IRS2, PIK3R1:PIK3R2 [cytoplasm]
Where:
  PIK3R1:PIK3R2 = complex of PIK3R1, PIK3R2
References, PMID: 15715521, 12706299

(22) Binding
Participants: IRS1, PIK3R1:PIK3R2 [cytoplasm]
References, PMID: 15316008, 15715521, 12706299

(23) Binding
Participants: STAT3, SP1
References, PMID: 16931573, 19049975

(24) Binding
Participants: JAK2, SH2B1:IRS2 [cytoplasm]
Where:
  SH2B1:IRS2 = complex of SH2B1, IRS2
References, PMID: 15316008

(25) Binding
Participants: IRS1:SH2B1 [cytoplasm], JAK2
Where:
  IRS1:SH2B1 = complex of IRS1, SH2B1
References, PMID: 17565041, 15316008

(26) Binding
Participants: IRS2, SH2B1
References, PMID: 15316008

(27) Binding
Participants: IRS1, SH2B1
References, PMID: 15316008

(28) Binding
Participants: STAT3, SOCS7
References, PMID: 15677474

(29) Transport
Moves between compartments (not named in the source): FOXO1
References, PMID: 19074037

(30) Binding
Participants: ERBB2, LEPR
References, PMID: 18945363

(31) Binding
Participants: LEP, LEPR
References, PMID: 12226096, 9218470, 15923664

(32) Binding
Participants: STAT3, JAK2
References, PMID: 16306356, 12674509

(33) Binding
Participants: MTOR, AKT1
References, PMID: 17660512

(34) Binding
Participants: STAT3, RUNX2
References, PMID: 17702747

(35) Binding
Participants: FOXO1, STAT3
References, PMID: 19049975

(36) Binding
Participants: PIK3R2:PIK3R1 [plasma membrane], LEPR
Where:
  PIK3R2:PIK3R1 = complex of PIK3R2, PIK3R1
References, PMID: 15715521

(37) Transport
Moves between compartments (not named in the source): RELA
References, PMID: 17617622, 20458445, 19023096

(38) Binding
Participants: LEPR, IGF1R
References, PMID: 18515755, 19047149

(39) Binding
Participants: SH2B1, JAK2
References, PMID: 17565041

(40) Transport
Moves between compartments (not named in the source): SLC2A4
References, PMID: 16497805

(41) Binding
Participants: LEPR, LEP
Location: plasma membrane
Where:
  LEPR (as a complex) = complex of LEPR
  LEP (as a complex) = complex of LEP
References, PMID: 9218470, 15051545

(42) Transport
Moves between compartments (not named in the source): NFKB1
References, PMID: 17617622, 16030096, 20097762, 19023096

(43) Binding
Participants: IRS1, PIK3R1
References, PMID: 11748924

(44) Binding
Participants: STAT3, NCOA1
References, PMID: 15313931

(45) Transport
Moves between compartments (not named in the source): STAT3
References, PMID: 11585385, 16306356, 15677474, 19876927

(46) Transport
Equation: STAT1 [cytoplasm] => STAT1 [Nucleus]
Where:
  STAT1 (as a complex) = complex of STAT1
References, PMID: 11064148, 8710878

(47) Transport
Equation: STAT1:STAT3 [cytoplasm] => STAT3:STAT1 [Nucleus]
Where:
  STAT1:STAT3 = complex of STAT1, STAT3
  STAT3:STAT1 = complex of STAT3, STAT1
References, PMID: 11064148, 8710878

(48) Transport
Moves between compartments (not named in the source): ESR1
References, PMID: 21173433

(49) Transport
Moves between compartments (not named in the source): CREB1
References, PMID: 17895242

(50) Binding
Participants: LEPR, PDE3A
References, PMID: 15886225

(51) Binding
Participants: ITGB5:SRC [cytoplasm], LEPR
Where:
  ITGB5:SRC = complex of ITGB5, SRC
References, PMID: 19910644

(52) Binding
Participants: ITGB5, LEPR
References, PMID: 19910644

(53) Binding
Participants: SHC1, GRB2
References, PMID: 11997181

(54) Binding
Participants: PLCG1, IRS4
References, PMID: 18165436

(55) Transport
Moves between compartments (not named in the source): STAT5B
References, PMID: 16306356

(56) Binding
Participants: PIK3R2:PIK3R1 [cytoplasm], JAK2
References, PMID: 12706299

(57) Binding
Participants: IRS4, PIK3R1
References, PMID: 18165436

(58) Binding
Participants: IRS4, LEPR
References, PMID: 18165436

(59) Transport
Moves between compartments (not named in the source): REL
References, PMID: 19023096

(60) Binding
Participants: STAT1
References, PMID: 11064148, 8710878

(61) Binding
Participants: STAT5B, JAK2
References, PMID: 16306356, 12674509

(62) Binding
Participants: KHDRBS1, PIK3R1
References, PMID: 11748924

(63) Binding
Participants: JAK2, IRS2
References, PMID: 12674509, 15316008

(64) Binding
Participants: JAK2, IRS1
References, PMID: 12674509, 15316008

(65) Binding
Participants: LEPR, JAK3
References, PMID: 11585385

(66) Binding
Participants: STAT3, PDIA3
References, PMID: 16375900

(67) Binding
Participants: KHDRBS1, STAT3
References, PMID: 11585385

(68) Binding
Participants: CISH, LEPR
References, PMID: 16684815

(69) Binding
Participants: LEPR, SOCS2
References, PMID: 16684815

(70) Binding
Participants: AKT1, IKBKG
References, PMID: 17660512

(71) Binding
Participants: AKT1, IKBKB
References, PMID: 17660512

(72) Binding
Participants: CHUK, AKT1
References, PMID: 17660512

(73) Binding
Participants: AKT1, STAT1
References, PMID: 17660512

(74) Phosphorylation
Equation: MAPK1 => MAPK1 {O4'-phospho-L-tyrosine at 187, O-phospho-L-threonine at 185, O4'-phospho-L-tyrosine at 205} [cytoplasm]

(75) Phosphorylation
Equation: IRS1 => IRS1 {O-phospho-L-serine at 323} [cytoplasm]
Catalyst: JAK2
References, PMID: 17565041, 15316008, 16611834

(76) Phosphorylation
Equation: PRKAA1 => PRKAA1 {phosphorylated} [cytoplasm]

(77) Phosphorylation
Equation: MAPK14 => MAPK14 {phosphorylated} [cytoplasm]

(78) Phosphorylation
Equation: EGFR => EGFR {O4'-phospho-L-tyrosine at 1172} [plasma membrane]

(79) Phosphorylation
Equation: PRKCD => PRKCD {phosphorylated} [cytoplasm]

(80) Phosphorylation
Equation: ELK1 => ELK1 {phosphorylated} [Nucleus]

(81) Phosphorylation
Equation: GAP43 => GAP43 {O-phospho-L-serine at 77} [cytoplasm]

(82) Phosphorylation
Equation: CFL2 => CFL2 {phosphorylated} [cytoplasm]

(83) Phosphorylation
Equation: FYN => FYN {O4'-phospho-L-tyrosine at 528, O4'-phospho-L-tyrosine at 417} [cytoplasm]

(84) Phosphorylation
Equation: PRKAB1 => PRKAB1 {phosphorylated} [cytoplasm]

(85) Phosphorylation
Equation: STAT5B => STAT5B {phosphorylated} [cytoplasm]
Catalyst: JAK2
References, PMID: 16306356, 12674509

(86) Phosphorylation
Equation: MTOR => MTOR {O-phospho-L-serine at 2448} [cytoplasm]

(87) Phosphorylation
Equation: LIMK1 => LIMK1 {phosphorylated} [cytoplasm]

(88) Phosphorylation
Equation: STAT3 => STAT3 {O4'-phospho-L-tyrosine at 705} [cytoplasm]
Catalyst: JAK2
References, PMID: 18556347, 16306356, 16098827

(89) Phosphorylation
Equation: PTPN11 => PTPN11 {phosphorylated} [cytoplasm]

(90) Phosphorylation
Equation: GSK3B => GSK3B {O-phospho-L-serine at 21, O4'-phospho-L-tyrosine at 216, O-phospho-L-serine at 9} [cytoplasm]

(91) Phosphorylation
Equation: NFKBIA => NFKBIA {phosphorylated} [cytoplasm]

(92) Phosphorylation
Equation: STAT1 => STAT1 {O-phospho-L-serine at 727, O4'-phospho-L-tyrosine at 701} [cytoplasm]

(93) Phosphorylation
Equation: CREB1 => CREB1 {phosphorylated} [cytoplasm]

(94) Phosphorylation
Equation: MAPKAPK2 => MAPKAPK2 {phosphorylated} [cytoplasm]

(95) Phosphorylation
Equation: RPS6KB1 => RPS6KB1 {phosphorylated} [cytoplasm]

(96) Phosphorylation
Equation: STAT3 => STAT3 {phosphorylated} [cytoplasm]
Catalyst: SRC
References, PMID: 18718905

(97) Phosphorylation
Equation: IKBKB => IKBKB {O-phospho-L-serine at 181} [cytoplasm]

(98) Phosphorylation
Equation: MAPK8 => MAPK8 {phosphorylated} [cytoplasm]

(99) Phosphorylation
Equation: STAT5B => STAT5B {O4'-phospho-L-tyrosine at 699} [cytoplasm]

(100) Phosphorylation
Equation: PLCG2 => PLCG2 {O4'-phospho-L-tyrosine at 1217} [cytoplasm]

(101) Phosphorylation
Equation: ACACA => ACACA {phosphorylated} [cytoplasm]

(102) Phosphorylation
Equation: LEPR => LEPR {O4'-phospho-L-tyrosine at 986, O4'-phospho-L-tyrosine at 1078, O4'-phospho-L-tyrosine at 1141} [plasma membrane]

(103) Phosphorylation
Equation: STAT1 => STAT1 {O4'-phospho-L-tyrosine at 701} [cytoplasm]
Catalyst: JAK2
References, PMID: 18556347

(104) Phosphorylation
Equation: ATF1 => ATF1 {phosphorylated} [Nucleus]
Catalyst: MAPK14
References, PMID: 17077290

(105) Phosphorylation
Equation: PDE3A => PDE3A {phosphorylated} [cytoplasm]

(106) Phosphorylation
Equation: EIF4EBP1 => EIF4EBP1 {O-phospho-L-threonine at 46, O-phospho-L-threonine at 37} [Nucleus]

(107) Phosphorylation
Equation: AKT1 => AKT1 {O-phospho-L-serine at 473, O-phospho-L-threonine at 308} [cytoplasm]

(108) Phosphorylation
Equation: IRS2 => IRS2 {phosphorylated} [cytoplasm]
Catalyst: JAK2
References, PMID: 15316008

(109) Phosphorylation
Equation: PRKAA2 => PRKAA2 {O-phospho-L-threonine at 172} [cytoplasm]

(110) Phosphorylation
Equation: MAP2K6 => MAP2K6 {phosphorylated} [cytoplasm]

(111) Phosphorylation
Equation: JAK3 => JAK3 {phosphorylated} [cytoplasm]
Catalyst: JAK3
References, PMID: 11585385

(112) Phosphorylation
Equation: ERBB2 => ERBB2 {phosphorylated} [cytoplasm]

(113) Phosphorylation
Equation: RPS6 => RPS6 {phosphorylated} [cytoplasm]

(114) Phosphorylation
Equation: RAF1 => RAF1 {phosphorylated} [cytoplasm]

(115) Phosphorylation
Equation: PDIA3 => PDIA3 {O-phospho-L-serine at 150} [cytoplasm]

(116) Phosphorylation
Equation: PTEN => PTEN {O-phospho-L-serine at 370, O-phospho-L-serine at 385} [cytoplasm]
Catalyst: CSNK2A1
References, PMID: 19208634

(117) Phosphorylation
Equation: FOXO1 => FOXO1 {phosphorylated} [cytoplasm]

(118) Phosphorylation
Equation: JAK1 => JAK1 {phosphorylated} [cytoplasm]

(119) Phosphorylation
Equation: SOCS3 => SOCS3 {phosphorylated} [cytoplasm]

(120) Phosphorylation
Equation: IKBKG => IKBKG {phosphorylated} [cytoplasm]

(121) Phosphorylation
Equation: IRS4 => IRS4 {phosphorylated} [cytoplasm]

(122) Phosphorylation
Equation: CHUK => CHUK {O-phospho-L-serine at 180} [cytoplasm]

(123) Phosphorylation
Equation: MAPK3 => MAPK3 {O-phospho-L-threonine at 202, O4'-phospho-L-tyrosine at 204} [cytoplasm]

(124) Phosphorylation
Equation: RPS6KA2 => RPS6KA2 {phosphorylated} [cytoplasm]

(125) Phosphorylation
Equation: KHDRBS1 => KHDRBS1 {phosphorylated} [cytoplasm]

(126) Phosphorylation
Equation: SP3 => SP3 {phosphorylated} [Nucleus]

(127) Phosphorylation
Equation: JAK2 => JAK2 {O4'-phospho-L-tyrosine at 1008, O4'-phospho-L-tyrosine at 1007, O4'-phospho-L-tyrosine at 221} [plasma membrane]

(128) Phosphorylation
Equation: PRKAB2 => PRKAB2 {phosphorylated} [cytoplasm]

(129) Phosphorylation
Equation: HSPB1 => HSPB1 {phosphorylated} [cytoplasm]

(130) Phosphorylation
Equation: PIK3R1 => PIK3R1 {phosphorylated} [cytoplasm]

(131) Phosphorylation
Equation: PRKCE => PRKCE {phosphorylated} [cytoplasm]

(132) Phosphorylation
Equation: RPS6KA1 => RPS6KA1 {O-phospho-L-threonine at 359, O-phospho-L-serine at 363} [cytoplasm]

(133) Phosphorylation
Equation: STAT3 => STAT3 {phosphorylated} [cytoplasm]
Catalyst: FYN
References, PMID: 18718905

(134) Phosphorylation
Equation: STAT5A => STAT5A {O4'-phospho-L-tyrosine at 694} [cytoplasm]

(135) Phosphorylation
Equation: LCK => LCK {phosphorylated} [cytoplasm]

(136) Phosphorylation
Equation: PTEN => PTEN {phosphorylated} [plasma membrane]

(137) Phosphorylation
Equation: PIK3R2 => PIK3R2 {phosphorylated} [cytoplasm]

(138) Phosphorylation
Equation: IRS1 => IRS1 {O-phospho-L-serine at 323} [cytoplasm]
Catalyst: PRKCD
References, PMID: 16611834

(139) Phosphorylation
Equation: GNAQ => GNAQ {phosphorylated} [cytoplasm]

(140) Phosphorylation
Equation: HSPB2 => HSPB2 {phosphorylated} [cytoplasm]

(141) Phosphorylation
Equation: ITGB5 => ITGB5 {phosphorylated} [cytoplasm]

(142) Phosphorylation
Equation: IRS1 => IRS1 {O-phospho-L-serine at 307} [cytoplasm]

(143) Phosphorylation
Equation: MAP2K1 => MAP2K1 {phosphorylated} [cytoplasm]

(144) Phosphorylation
Equation: GSK3A => GSK3A {O-phospho-L-serine at 21} [cytoplasm]

(145) Phosphorylation
Equation: MAP2K3 => MAP2K3 {phosphorylated} [cytoplasm]

(146) Phosphorylation
Equation: MAPT => MAPT {O-phospho-L-serine at 396} [cytoplasm]

(147) Phosphorylation
Equation: SP1 => SP1 {phosphorylated} [Nucleus]

(148) Phosphorylation
Equation: JAK2 => JAK2 {O4'-phospho-L-tyrosine at 1008, O4'-phospho-L-tyrosine at 1007, O4'-phospho-L-tyrosine at 813} [cytoplasm]
Catalyst: JAK2
References, PMID: 11585385, 17565041, 18718905

(149) Phosphorylation
Equation: STAT3 => STAT3 {O4'-phospho-L-tyrosine at 705, O-phospho-L-serine at 727} [cytoplasm]
Catalyst: CDK5
References, PMID: 19156541

(150) Phosphorylation
Equation: IRS2 => IRS2 {phosphorylated} [cytoplasm]

(151) Phosphorylation
Equation: SRC => SRC {O4'-phospho-L-tyrosine at 419, O4'-phospho-L-tyrosine at 522} [cytoplasm]

(152) Phosphorylation
Equation: ATF2 => ATF2 {phosphorylated} [cytoplasm]

(153) Phosphorylation
Equation: PTEN => PTEN {O-phospho-L-threonine at 366} [cytoplasm]
Catalyst: GSK3B
References, PMID: 19208634

(154) Phosphorylation
Equation: LEPR => LEPR {phosphorylated} [cytoplasm]
Catalyst: JAK2
References, PMID: 9405487, 10449753

(155) Phosphorylation
Equation: RELA => RELA {O-phospho-L-serine at 276} [cytoplasm]

(156) Phosphorylation
Equation: GSK3B => GSK3B {O-phospho-L-serine at 9} [cytoplasm]
Catalyst: AKT1
References, PMID: 19166821

(157) Phosphorylation
Equation: EIF4E => EIF4E {O-phospho-L-serine at 209} [Nucleus]

(158) Phosphorylation
Equation: ACACB => ACACB {O-phospho-L-serine at 222} [cytoplasm]

(159) Phosphorylation
Equation: SHC1 => SHC1 {phosphorylated} [cytoplasm]

(160) Phosphorylation
Equation: BAD => BAD {O-phospho-L-serine at 99} [cytoplasm]

(161) Phosphorylation
Equation: MAPK3 => MAPK3 {phosphorylated} [cytoplasm]
Catalyst: MAP2K1
References, PMID: 11085989

(162) Phosphorylation
Equation: MAP2K2 => MAP2K2 {phosphorylated} [cytoplasm]

(163) Phosphorylation
Equation: NOS3 => NOS3 {O-phospho-L-serine at 1179, O-phospho-L-serine at 1177} [cytoplasm]

(164) Phosphorylation
Equation: PTK2 => PTK2 {O4'-phospho-L-tyrosine at 925, O4'-phospho-L-tyrosine at 397, O4'-phospho-L-tyrosine at 861} [cytoplasm]

(165) Phosphorylation
Equation: PRKCZ => PRKCZ {phosphorylated} [cytoplasm]

(166) Phosphorylation
Equation: STAT3 => STAT3 {O4'-phospho-L-tyrosine at 705, O-phospho-L-serine at 727} [cytoplasm]

Participating genes (98): ACACA, ACACB, AKT1, ATF1, ATF2, BAD, CD44, CDK5, CFL2, CHUK, CISH, CREB1, CRP, CSNK2A1, EGFR, EIF4E, EIF4EBP1, ELK1, EP300, ERBB2, ESR1, FOXO1, FYN, GAP43, GNAQ, GRB2, GSK3A, GSK3B, HSPB1, HSPB2, IGF1R, IKBKB, IKBKG, IRS1, IRS2, IRS4, ITGB5, JAK1, JAK2, JAK3, KHDRBS1, LCK, LEP, LEPR, LIMK1, MAP2K1, MAP2K2, MAP2K3, MAP2K6, MAPK1, MAPK14, MAPK3, MAPK8, MAPKAPK2, MAPT, MMP14, MTOR, NCOA1, NFKB1, NFKBIA, NOS3, PDE3A, PDIA3, PIK3R1, PIK3R2, PLCG1, PLCG2, PRKAA1, PRKAA2, PRKAB1, PRKAB2, PRKCD, PRKCE, PRKCZ, PTEN, PTK2, PTPN11, RAF1, REL, RELA, RPS6, RPS6KA1, RPS6KA2, RPS6KB1, RUNX2, SH2B1, SHC1, SLC2A4, SOCS2, SOCS3, SOCS7, SP1, SP3, SRC, STAT1, STAT3, STAT5A, STAT5B

Name of the pathway: Leptin
NetPath (Pathway Commons 12)